# polyadenylation factor subunit 2
KEGG ortholog K15542
Symbol: PFS2

Pathways
mRNA surveillance pathway (map03015)

Functional classification
KEGG Orthology (KO) > Brite Hierarchies > Protein families: genetic information processing > Messenger RNA biogenesis
Messenger RNA biogenesis > Eukaryotic type > mRNA processing factors > 3' end processing > Cleavage and polyadenylation specificity factor (CPSF) complex

Genes in model organisms
Homo sapiens (human): WDR33
Mus musculus (house mouse): Wdr33
Drosophila melanogaster (fruit fly): Wdr33
Caenorhabditis elegans (nematode): pfs-2
Saccharomyces cerevisiae (budding yeast): PFS2
Arabidopsis thaliana (thale cress): FY
Rattus norvegicus (rat): Wdr33
Schizosaccharomyces pombe (fission yeast): pfs2
Oryza sativa japonica (Japanese rice): 4325772

Cross-references
COG: COG2319

References
Ohnacker M et al. The WD-repeat protein pfs2p bridges two essential factors within the yeast pre-mRNA 3'-end-processing complex. EMBO J 19:37-47 (2000) doi:10.1093/emboj/19.1.37
